Candidate Homo sapiens genes, from OCR of the figure and alias matching: TGFB1, IL4, TGFBR1, TGFBR2, IL4R, MAPK1, MAPK3, MAPK11, MAPK12, MAPK13, MAPK14, MAPK8, MAPK9, MAPK10, TGFB2

Caption: Proposed model for the role of TGFβ in IL4-induced alternative microglia activation. IL4 induces expression of the alternative activation markers Ym1 and Arg1 via the IL4Rα-Stat6 pathway. TGFβ binds to its receptors TGFβ type I and type II, which form a heteromeric complex and initiate Smad-dependent and Smad-independent pathways. Exogenous TGFβ1 enhances IL4-induced Ym1 and Arg1 expression either by a direct effect on Ym1/Arg1 promoter activity or indirectly by up regulating the IL4Rα through activation of the MAP kinase (Smad-independent) pathway. Furthermore, IL4 treatment alone increased endogenous TGFβ2 expression and secretion. Autocrine TGFβ2 in turn might be able to enhance IL4-induced Arg1 expression by using similar signalling mechanisms to exogenous TGFβ1.
Paper: TGFβ signalling plays an important role in IL4-induced alternative activation of microglia. Xiaolai Zhou, et al. J Neuroinflammation. 2012;9:210-210. PMC3488564, F7
Pathway figure: Proposed model for the role of TGFB in IL4-induced alternative microglia activation
